EC 2.4.2.22: xanthine phosphoribosyltransferase (BRENDA) (part 2 of 2)
Reaction: XMP + diphosphate = 5-phospho-alpha-D-ribose 1-diphosphate + xanthine

Eng, W.; Hockova, D.; Spacek, P.; Baszczynski, O.; Janeba, Z.; Naesens, L.; Keough, D.; Guddat, L. Crystal structures of acyclic nucleoside phosphonates in complex with Escherichia coli hypoxanthine phosphoribosyltransferase (2016), ChemistrySelect, 1, 6267-6276 .
Organisms: Escherichia coli
Protein: gpt (P0A9M5)
Natural substrates and products: guanine + 5-phospho-alpha-D-ribose 1-diphosphate <=> GMP + diphosphate; xanthine + 5-phospho-alpha-D-ribose 1-diphosphate <=> XMP + diphosphate
Substrates and products: hypoxanthine + 5-phospho-alpha-D-ribose 1-diphosphate <=> IMP + diphosphate (low activity, reaction of EC 2.4.2.8); Escherichia coli xanthine-guanine phosphoribosyltransferase (EcXGPRT) prefers guanine and xanthine
Metals and ions: Mg2+ (dependent on)
Inhibitors (-): (2-[(2,3-dihydroxypropyl)[2-(6-oxo-1,6-dihydro-9H-purin-9-yl)ethyl]amino]ethyl)phosphonic acid; (2-[[2-(2-amino-6-oxo-1,6-dihydro-9H-purin-9-yl)ethyl][2-(2-phosphonoethoxy)ethyl]amino]ethyl)phosphonic acid; 9-[(N-phosphonoethyl-N-phosphonobutyl)-2-aminoethyl]hypoxanthine; 9-[(N-phosphonoethyl-N-phosphonoethoxyethyl)-2-aminoethyl]-hypoxanthine; 9-[(N-phosphonoethyl-N-phosphonomethoxyethyl)-2-aminoethyl]hypoxanthine; 9-[(N-phosphonoethyl-N-phosphonomethyl)-2-aminoethyl]-hypoxanthine; EcXGPRT inhibitor design, synthesis and optimization. Several acyclic nucleoside phosphonates (ANPs) have previously been identified as inhibitors of EcXGPRT and EcHPRT and the most potent of these have Ki values as low as 10 nM for EcXGPRT and 0.8 mM for EcHPRT; [[2-[(6-oxo-1,6-dihydro-9H-purin-9-yl)methyl]propane-1,3-diyl]bis(oxymethylene)]bis(phosphonic acid); [[[(4-oxo-4,5-dihydro-3H-pyrrolo[3,2-d]pyrimidin-7-yl)methyl]azanediyl]di(propane-3,1-diyl)]bis(phosphonic acid)
KM: 0.0043 mM for xanthine (pH and temperature not specified in the publication); 0.091 mM for hypoxanthine (pH and temperature not specified in the publication)
kcat/KM: 0.0012 mM-1 s-1 for xanthine (pH and temperature not specified in the publication); 0.0065 mM-1 s-1 for guanine (pH and temperature not specified in the publication)
Function: metabolism (in Escherichia coli, the purine salvage pathway has two 6-oxopurine phosphoribosyltransferases (PRTs), xanthine-guanine PRT (EcXGPRT, EC 2.4.2.22) and hypoxanthine PRT (EcHPRT, EC 2.4.2.8). Escherichia coli can utilize both purine salvage and de novo pathways for the production of the nucleoside monophosphates required for incorporation into DNA and RNA. Escherichia coli is highly unusual in that it is one of only a few organisms that possess two distinct salvage enzymes for 6-oxopurine nucleoside monophosphate production)
Names used: EcXGPRT; see also EC 2.4.2.8; xanthine-guanine PRT

Spacek, P.; Keough, D.T.; Chavchich, M.; Dracinsky, M.; Janeba, Z.; Naesens, L.; Edstein, M.D.; Guddat, L.W.; Hockova, D. Synthesis and evaluation of asymmetric acyclic nucleoside bisphosphonates as inhibitors of Plasmodium falciparum and human hypoxanthine-guanine-(xanthine) phosphoribosyltransferase (2017), J. Med. Chem., 60, 7539-7554 .
Organisms: Plasmodium falciparum
Protein: PF3D7_1012400 (Q8IJS1)
Natural substrates and products: guanosine + 5-phospho-alpha-D-ribose 1-diphosphate -> GMP + diphosphate; hypoxanthine + 5-phospho-alpha-D-ribose 1-diphosphate -> IMP + diphosphate (reaction of EC 2.4.2.8); xanthine + 5-phospho-alpha-D-ribose 1-diphosphate -> XMP + diphosphate
Metals and ions: Mg2+ (required)
Inhibitors (-): (2-[3-(8-bromoguanin-9-yl)-2-(2-(bishydroxyphosphoryl)-ethoxy)propoxy]ethyl)phosphonic acid; ([2-[(2-amino-6-oxo-1,6-dihydro-9H-purin-9-yl)methyl]-3-(2-phosphonoethoxy)propoxy]methyl)phosphonic acid; ([2-[(6-oxo-1,6-dihydro-9H-purin-9-yl)methyl]-3-(2-phosphonoethoxy)propoxy]methyl)phosphonic acid; ([3-(7-deazaguanine-9-yl)-2-((2-phosphonoethoxy)methyl)propoxy]methyl)phosphonic acid (sodium salt); ([3-(7-deazahypoxanthine-9-yl)-2-((2-phosphonoethoxy)methyl)propoxy]methyl)phosphonic acid (sodium salt); ([3-(8-bromoguanine-9-yl)-2-((2-phosphonoethoxy)methyl)propoxy]methyl)phosphonic acid (sodium salt); ([3-(8-bromohypoxanthine-9-yl)-2-((2-phosphonoethoxy)methyl)propoxy]methyl)phosphonic acid (sodium salt); ([3-(guanine-9-yl)-2-((2-phosphonoethoxy)-methyl)propoxy]methyl)phosphonic acid (sodium salt); ([3-(hypoxanthine-9-yl)-2-((2-phosphonoethoxy)methyl)propoxy]methyl)phosphonic acid (sodium salt); diethyl (2S,15S)-2,15-dibenzyl-4,13-bis[[(2S)-1-ethoxy-1-oxo-3-phenylpropan-2-yl]amino]-4,13-dioxo-8-[(4-oxo-3,4-dihydro-7H-pyrrolo[2,3-d]pyrimidin-7-yl)methyl]-6,10-dioxa-3,14-diaza-4lambda5,13lambda5-diphosphahexadecane-1,16-dioate (prodrug); diethyl (2S,15S)-2,15-dibenzyl-4,13-bis[[(2S)-1-ethoxy-1-oxo-3-phenylpropan-2-yl]amino]-4,13-dioxo-8-[(6-oxo-1,6-dihydro-9H-purin-9-yl)methyl]-6,10-dioxa-3,14-diaza-4lambda5,13lambda5-diphosphahexadecane-1,16-dioate (prodrug); diethyl (2S,15S)-2,15-dibenzyl-8-[(8-bromo-6-oxo-1,6-dihydro-9H-purin-9-yl)methyl]-4,13-bis[[(2S)-1-ethoxy-1-oxo-3-phenylpropan-2-yl]amino]-4,13-dioxo-6,10-dioxa-3,14-diaza-4lambda5,13lambda5-diphosphahexadecane-1,16-dioate (prodrug); diethyl (2S,15S)-4,13-bis[[(2S)-1-ethoxy-1-oxo-4-phenylbutan-2-yl]amino]-4,13-dioxo-8-[(6-oxo-1,6-dihydro-9H-purin-9-yl)methyl]-2,15-bis(2-phenylethyl)-6,10-dioxa-3,14-diaza-4lambda5,13lambda5-diphosphahexadecane-1,16-dioate; diethyl (2S,15S)-8-[(2-amino-4-oxo-3,4-dihydro-7H-pyrrolo[2,3-d]pyrimidin-7-yl)methyl]-2,15-dibenzyl-4,13-bis[[(2S)-1-ethoxy-1-oxo-3-phenylpropan-2-yl]amino]-4,13-dioxo-6,10-dioxa-3,14-diaza-4lambda5,13lambda5-diphosphahexadecane-1,16-dioate (prodrug); diethyl (2S,15S)-8-[(2-amino-6-oxo-1,6-dihydro-9H-purin-9-yl)methyl]-2,15-dibenzyl-4,13-bis[[(2S)-1-ethoxy-1-oxo-3-phenylpropan-2-yl]amino]-4,13-dioxo-6,10-dioxa-3,14-diaza-4lambda5,13lambda5-diphosphahexadecane-1,16-dioate (prodrug); diethyl (2S,15S)-8-[(2-amino-6-oxo-1,6-dihydro-9H-purin-9-yl)methyl]-2,15-dibenzyl-4,13-bis[[(2S)-1-ethoxy-1-oxo-3-phenylpropan-2-yl]amino]-4,13-dioxo-7,10-dioxa-3,14-diaza-4lambda5,13lambda5-diphosphahexadecane-1,16-dioate (prodrug); diethyl (2S,15S)-8-[(2-amino-6-oxo-1,6-dihydro-9H-purin-9-yl)methyl]-4,13-bis[[(2S)-1-ethoxy-1-oxo-4-phenylbutan-2-yl]amino]-4,13-dioxo-2,15-bis(2-phenylethyl)-6,10-dioxa-3,14-diaza-4lambda5,13lambda5-diphosphahexadecane-1,16-dioate; diethyl (2S,15S)-8-[(2-amino-8-bromo-6-oxo-1,6-dihydro-9H-purin-9-yl)methyl]-2,15-dibenzyl-4,13-bis[[(2S)-1-ethoxy-1-oxo-3-phenylpropan-2-yl]amino]-4,13-dioxo-7,10-dioxa-3,14-diaza-4lambda5,13lambda5-diphosphahexadecane-1,16-dioate (prodrug); synthesis and evaluation of asymmetric acyclic nucleoside bisphosphonates as inhibitors of Plasmodium falciparum hypoxanthine-guanine-(xanthine) phosphoribosyltransferase. Low Ki values are achieved by inserting an extra carbon atom in the linker connecting the N9 atom of guanine to one of the phosphonate groups; [3-(guanine-9-yl)-2-((2-phosphonoethoxy)methyl)propoxy]methylphosphonic acid; [[2-[(6-oxo-1,6-dihydro-9H-purin-9-yl)methyl]propane-1,3-diyl]bis(oxymethylene)]bis(phosphonic acid)
Ki: 0.000006 mM for [3-(guanine-9-yl)-2-((2-phosphonoethoxy)methyl)propoxy]methylphosphonic acid (pH 7.4, temperature not specified in the publication)
Function: physiological function (hypoxanthine-guanine-(xanthine) phosphoribosyltransferases, HG(X)PRTs, catalyze the formation of the 6-oxopurine nucleoside monophosphates from a nucleobase and from 5'-phospho-alpha-D-ribosyl-1-pyrophosphate)
pH optimum: 7.4 (assay at)
Names used: hypoxanthine-guanine-(xanthine) phosphoribosyltransferase; see also EC 2.4.2.8; Pf HGXPRT

Anderson, B.W.; Hao, A.; Satyshur, K.A.; Keck, J.L.; Wang, J.D. Molecular mechanism of regulation of the purine salvage enzyme XPRT by the alarmones pppGpp, ppGpp, and pGpp (2020), J. Mol. Biol., 432, 4108-4126 .
Organisms: Bacillus subtilis, Bacillus subtilis 168
Protein: xpt (P42085) [Bacillus subtilis, Bacillus subtilis 168]
Natural substrates and products: 5-phospho-alpha-D-ribose 1-diphosphate + xanthine -> XMP + diphosphate [Bacillus subtilis, Bacillus subtilis 168]
Metals and ions: Mg2+ (10 mM used in assay conditions) [Bacillus subtilis]
Inhibitors (-): pGpp (competitive inhibitor) [Bacillus subtilis]; ppGpp (competitive inhibitor) [Bacillus subtilis]; pppGpp (competitive inhibitor) [Bacillus subtilis]
Ki: 0.0025 mM for pppGpp (at pH 7.6 and 25°C) [Bacillus subtilis]
IC50: 0.00096 mM for pGpp (at pH 7.6 and 25°C) [Bacillus subtilis]; 0.0033 mM for ppGpp (at pH 7.6 and 25°C) [Bacillus subtilis]; 0.0564 mM for pppGpp (at pH 7.6 and 25°C) [Bacillus subtilis]
KM: 0.069 mM for 5-phospho-alpha-D-ribose 1-diphosphate (at pH 7.6 and 25°C) [Bacillus subtilis]
Subunits: homodimer [Bacillus subtilis]
Thermal stability: 57.3 °C (melting temperature) [Bacillus subtilis]
Cloning: expressed in Escherichia coli BL21(DE3) cells [Bacillus subtilis]
Purification: Ni-NTA spin column chromatography [Bacillus subtilis]
Names used: XPRT [Bacillus subtilis]

Roy, S.; Karmakar, T.; Nagappa, L.K.; Prahlada Rao, V.S.; Balasubramanian, S.; Balaram, H. Role of W181 in modulating kinetic properties of Plasmodium falciparum hypoxanthine guanine xanthine phosphoribosyltransferase (2016), Proteins, 84, 1658-1669 .
Organisms: Plasmodium falciparum
Natural substrates and products: 5-phospho-alpha-D-ribose 1-diphosphate + guanine -> GMP + diphosphate; 5-phospho-alpha-D-ribose 1-diphosphate + hypoxanthine -> IMP + diphosphate; 5-phospho-alpha-D-ribose 1-diphosphate + xanthine -> XMP + diphosphate
Activators (+): IMP
KM: 0.053 mM for 5-phospho-alpha-D-ribose 1-diphosphate (IMP-activated wild type enzyme, at pH 7.4, temperature not specified in the publication); 0.094 mM for 5-phospho-alpha-D-ribose 1-diphosphate (IMP-activated mutant enzyme W181Y, at pH 7.4, temperature not specified in the publication); 0.233 mM for 5-phospho-alpha-D-ribose 1-diphosphate (IMP-activated mutant enzyme W181F, at pH 7.4, temperature not specified in the publication); 0.251 mM for 5-phospho-alpha-D-ribose 1-diphosphate (IMP-activated mutant enzyme W181S, at pH 7.4, temperature not specified in the publication); 1.084 mM for 5-phospho-alpha-D-ribose 1-diphosphate (unactivated wild type enzyme, at pH 7.4, temperature not specified in the publication); 2.286 mM for 5-phospho-alpha-D-ribose 1-diphosphate (unactivated mutant enzyme W181S, at pH 7.4, temperature not specified in the publication); 2.783 mM for 5-phospho-alpha-D-ribose 1-diphosphate (unactivated mutant enzyme W181Y, at pH 7.4, temperature not specified in the publication); 3.668 mM for 5-phospho-alpha-D-ribose 1-diphosphate (unactivated mutant enzyme W181F, at pH 7.4, temperature not specified in the publication)
kcat: 0.1 s-1 for 5-phospho-alpha-D-ribose 1-diphosphate (IMP-activated mutant enzyme W181F, at pH 7.4, temperature not specified in the publication); 0.1 s-1 for 5-phospho-alpha-D-ribose 1-diphosphate (unactivated mutant enzyme W181Y, at pH 7.4, temperature not specified in the publication); 0.2 s-1 for 5-phospho-alpha-D-ribose 1-diphosphate (unactivated mutant enzyme W181F, at pH 7.4, temperature not specified in the publication); 0.2 s-1 for 5-phospho-alpha-D-ribose 1-diphosphate (unactivated wild type enzyme, at pH 7.4, temperature not specified in the publication); 0.32 s-1 for 5-phospho-alpha-D-ribose 1-diphosphate (unactivated mutant enzyme W181S, at pH 7.4, temperature not specified in the publication); 0.5 s-1 for 5-phospho-alpha-D-ribose 1-diphosphate (IMP-activated mutant enzyme W181Y, at pH 7.4, temperature not specified in the publication); 0.67 s-1 for 5-phospho-alpha-D-ribose 1-diphosphate (IMP-activated mutant enzyme W181S, at pH 7.4, temperature not specified in the publication); 1.6 s-1 for 5-phospho-alpha-D-ribose 1-diphosphate (IMP-activated wild type enzyme, at pH 7.4, temperature not specified in the publication)
kcat/KM: 0.36 mM-1 s-1 for 5-phospho-alpha-D-ribose 1-diphosphate (unactivated mutant enzyme W181Y, at pH 7.4, temperature not specified in the publication); 0.4 mM-1 s-1 for 5-phospho-alpha-D-ribose 1-diphosphate (IMP-activated mutant enzyme W181F, at pH 7.4, temperature not specified in the publication); 0.54 mM-1 s-1 for 5-phospho-alpha-D-ribose 1-diphosphate (unactivated mutant enzyme W181F, at pH 7.4, temperature not specified in the publication); 1.39 mM-1 s-1 for 5-phospho-alpha-D-ribose 1-diphosphate (unactivated mutant enzyme W181S, at pH 7.4, temperature not specified in the publication); 1.84 mM-1 s-1 for 5-phospho-alpha-D-ribose 1-diphosphate (unactivated wild type enzyme, at pH 7.4, temperature not specified in the publication); 2.6 mM-1 s-1 for 5-phospho-alpha-D-ribose 1-diphosphate (IMP-activated mutant enzyme W181S, at pH 7.4, temperature not specified in the publication); 5.3 mM-1 s-1 for 5-phospho-alpha-D-ribose 1-diphosphate (IMP-activated mutant enzyme W181Y, at pH 7.4, temperature not specified in the publication); 30.1 mM-1 s-1 for 5-phospho-alpha-D-ribose 1-diphosphate (IMP-activated wild type enzyme, at pH 7.4, temperature not specified in the publication)
Variants: W181F (the mutant retains its ability to catalyse the phosphoribosylation of hypoxanthine, guanine and xanthine, albeit with significantly lower specific activities than the wild type enzyme. The mutant shows an increase in Km for 5-phospho-alpha-D-ribose 1-diphosphate by 3.4fold under unactivated condition and a decrease in catalytic efficiency by 76fold under activated condition as compared to that of the wild type enzyme); W181S (the mutant retains its ability to catalyse the phosphoribosylation of hypoxanthine, guanine and xanthine, albeit with significantly lower specific activities than the wild type enzyme. The mutant shows 10fold reduced xanthine phosphoribosylation activity compared to the wild type enzyme); W181S (the mutant retains its ability to catalyze the phosphoribosylation of hypoxanthine, guanine and xanthine, albeit with significantly lower specific activities than the wild type enzyme. The mutant shows an increase in Km for 5-phospho-alpha-D-ribose 1-diphosphate by 2.1fold under unactivated condition and a decrease in catalytic efficiency by more than 11fold under activated condition as compared to that of the wild type enzyme); W181Y (the mutant retains its ability to catalyse the phosphoribosylation of hypoxanthine, guanine and xanthine, albeit with significantly lower specific activities than the wild type enzyme. The mutant shows an increase in Km for 5-phospho-alpha-D-ribose 1-diphosphate by 2.6fold under unactivated condition and a decrease in catalytic efficiency by more than 5fold under activated condition as compared to that of the wild type enzyme)
Subunits: tetramer
Cloning: expressed in Escherichia coli
Purification: Q-Sepharose column chromatography, CM Sepharose column chromatography and Sephacryl S-200 gel filtration
Names used: HGXPRT; hypoxanthine-guanine-xanthine phosphoribosyltransferase